BioModels MODEL0910846879: Guyton1972_ThirstDrinking_SaltAppetite

Publication: PMID 4334846

This a model from the article:
Circulation: overall regulation.
Guyton AC, Coleman TG, Granger HJ. Annu Rev Physiol 1972;34:13-46 4334846 ,
Abstract:
No abstract available
This model was taken from the CellML repository and automatically converted to SBML.
The original model was: Guyton AC, Coleman TG, Granger HJ. (2008) - version02
The original CellML model was created by:
Terkildsen, Jonna,
The University of Auckland
Auckland Bioengineering Institute


Rules and equations
- d(TVD)/dt = (TVZ + DR - TVD) / TVDDL
- ANMSML = (ANM - 1) * ANMSLT + 1
- STH1 = (Z10 - POT)^2 * Z11 * ANMSML
- STH = {0.8 if STH1 < 0.8; 8 if STH1 > 8; otherwise STH1}
- AHCM = (ADHC - 1) * AHTHM + 1
- ANMTH = (ANM - 1) * ANMTM * 0.001
- AHTH1 = AHCM * STH * 0.001
- AHTH = {0 if AHTH1 < 0; otherwise AHTH1}
- TVZ1 = ANMTH + AHTH
- TVZ = {0 if TVZ1 < 0; otherwise TVZ1}

Parameters
ADHC = 1; ANM = 0.987545; POT = 35.1148; TVD = 0.000980838; Z10 = 45; Z11 = 0.01; ANMSLT = 2; AHTHM = 2; ANMTM = 1.5; DR = 0; TVDDL = 30 time